17beta-estradiol 3-sulfate(out) + 2 Na(+)(out) = 17beta-estradiol 3-sulfate(in) + 2 Na(+)(in)
Rhea reaction RHEA:71087

Participants:
- 17beta-estradiol 3-sulfate [17β-estradiol 3-sulfate(1−)] (outside): CHEBI:136582; formula C18H23O5S, charge -1; SMILES C[C@]12CC[C@@H]3c4ccc(OS(=O)(=O)[O-])cc4CC[C@H]3[C@@H]1CC[C@@H]2O
- 2 x Na(+) [sodium(1+)] (outside): CHEBI:29101; formula Na, charge 1; SMILES [Na+]
- 17beta-estradiol 3-sulfate [17β-estradiol 3-sulfate(1−)] (inside): CHEBI:136582; formula C18H23O5S, charge -1; SMILES C[C@]12CC[C@@H]3c4ccc(OS(=O)(=O)[O-])cc4CC[C@H]3[C@@H]1CC[C@@H]2O
- 2 x Na(+) [sodium(1+)] (inside): CHEBI:29101; formula Na, charge 1; SMILES [Na+]
Reaction SMILES (left to right): [H][C@@]12CCC3=CC(OS(=O)(=O)[O-])=CC=C3[C@@]1([H])CC[C@]1(C)[C@@H](O)CC[C@@]21[H].[Na+].[Na+]>>[H][C@@]12CCC3=CC(OS(=O)(=O)[O-])=CC=C3[C@@]1([H])CC[C@]1(C)[C@@H](O)CC[C@@]21[H].[Na+].[Na+]
Status: approved, transport across a membrane, chemically balanced.

Enzymes curated in Swiss-Prot (4 proteins, 4 organisms):
- Homo sapiens (Human): SLC10A6, Sodium-dependent organic anion transporter (Q3KNW5; experimental; PMID:23667501, PMID:28951227)
- Bos taurus (Bovine): SLC10A6, Sodium-dependent organic anion transporter (A6QP84; by similarity)
- Mus musculus (Mouse): Slc10a6, Sodium-dependent organic anion transporter (Q9CXB2; by similarity)
- Rattus norvegicus (Rat): Slc10a6, Sodium-dependent organic anion transporter (Q70EX6; by similarity)

Literature: PMID:23667501, PMID:28951227
